MNXR202794: reaction in the MetaNetX namespace

Reaction: nitric oxide + Fe(II)-heme b-[protein] + O2 = Fe(III)-heme b-[protein] + nitrate
Not balanced or not checked.

The same reaction in each source database:
- Rhea 78091: Fe(II)-heme b-[protein] + nitric oxide + O2 = Fe(III)-heme b-[protein] + nitrate
